A compound

Properties:
Formula: C8H5Cl3O2
Exact mass: 237.9355
Mol weight: 239.4831

Classification:
Pesticides > Obsolete pesticides > Herbicides > Others

Name of this compound: Chlorfenac
KEGG compound C19114

Cross-references:
CAS: 85-34-7
PubChem: 124489786
ChEBI: 82235
